microRNA: mmu-miR-1894-3p
Species: Mus musculus
Database: miRTarBase
Content: experimentally tested microRNA to target interactions; genes are those of the organism named

Repressed targets with strong evidence (1):
- Trim46 (tripartite motif-containing 46): Luciferase reporter assay (site GUCUUCCCAGGGCCUCCCUUGAC, GUCUUCCCAGGGCCUGUAACCAA); PMID 27110773

Weak evidence from HITS-CLIP, PMID 21258322 (3):
- Akap5 (A kinase anchor protein 5)
- Celf5 (CUGBP, Elav-like family member 5)
- Insig2 (insulin induced gene 2)

Weak evidence from HITS-CLIP, PMID 23142080 (4):
- Slc4a4 (solute carrier family 4 (anion exchanger), member 4)
- Cblb (Cbl proto-oncogene b)
- Camta1 (calmodulin binding transcription activator 1)
- Serpine1 (serine (or cysteine) peptidase inhibitor, clade E, member 1)

Weak evidence from HITS-CLIP, PMID 23597149 (1):
- Wdr89 (WD repeat domain 89)

Weak evidence from HITS-CLIP, PMID 25083871 (4):
Nrp2, Mtus1, Tmod2, Ripor1
